A drug

[Properties]
  Component: (Sumatriptan succinate | Sumatriptan), Naproxen sodium

[Efficacy]
  Antimigraine

The drug described above: Sumatriptan and naproxen sodium
KEGG drug D11577
Also called: Treximet (TN)

[Classification]
  Anatomical Therapeutic Chemical (ATC) classification > N NERVOUS SYSTEM > N02 ANALGESICS > N02C ANTIMIGRAINE PREPARATIONS > N02CC Selective serotonin (5HT1) agonists > N02CC51 Sumatriptan and naproxen
  USP drug classification > Antimigraine Agents > Serotonin (5-HT) Receptor Agonists > Naproxen Sodium/ Sumatriptan Succinate

[Comment]
  ATC code: N02CC51
  Product: D11577<US>

[Cross-references]
  PubChem: 384585552
  » Japanese version   » Back
